Pathway: selenocysteinyl-tRNA(Sec) biosynthesis
Organism: Staphylococcus epidermidis (strain ATCC 35984 / DSM 28319 / BCRC 17069 / CCUG 31568 / BM 3577 / RP62A)

Class: Aminoacyl-tRNA biosynthesis

Sub-pathway: L-seryl-tRNA(Sec) from L-serine and tRNA(Sec)
Step 1 of 1: Serine--tRNA ligase, gene serS (SERP2545), UniProt Q5HK07, EC 6.1.1.11
  tRNA(Ser) + L-serine + ATP = L-seryl-tRNA(Ser) + AMP + diphosphate + H(+) [RHEA:12292]
  tRNA(Sec) + L-serine + ATP = L-seryl-tRNA(Sec) + AMP + diphosphate + H(+) [RHEA:42580]
  Location: Cytoplasm
  Evidence for the pathway: by sequence model
